Organism: Homo sapiens
Source: UniProt family, family

Members (11):
ATL1, ATL2, ATL3, GBP1, GBP2, GBP3, GBP4, GBP5, GBP6, GBP7, RNF112

Category: TRAFAC class dynamin-like GTPase superfamily, GB1/RHD3 GTPase